Branched-chain ketoacid dehydrogenase complex
Organism: Rattus norvegicus
Source: CORUM 5.0

Subunits:
- Bckdha
- Bckdhb
- Dbt